phytocassane C (cpd28875) in ModelSEED biochemistry

formula C20H30O3, charge 0, mass 318.455

Formed in:
- ent-cassa-12,15-diene-3alpha-ol-11-keto <=> phytocassane C (rxn28864)
Consumed in:
- phytocassane C <=> phytocassane B (rxn28853)
- phytocassane C <=> 2 H+ + 1beta-hydroxy-12,15-cassadien-3,11-dione (rxn28854)